Koo2013 - Shear stress induced AKT and eNOS phosphorylation - Model 2 (BioModels BIOMD0000000465)

Organism: Homo sapiens
Publication: PMID 23708369
Annotated as: Reactome REACT_12443.3, GO:0034405, GO:0006809, GO:0002537

Publication: In silico modeling of shear-stress-induced nitric oxide production in endothelial cells through systems biology. | Koo A, Nordsletten D, Umeton R, Yankama B, Ayyadurai S, García-Cardeña G, Dewey CF Jr | Biophysical journal , 5/ 2013 , Volume 104 , pages: 2295-2306 , PubMed ID: 23708369 | Department of Biological Engineering, Massachusetts Institute of Technology, Cambridge, MA, USA. | Nitric oxide (NO) produced by vascular endothelial cells is a potent vasodilator and an antiinflammatory mediator. Regulating production of endothelial-derived NO is a complex undertaking, involving multiple signaling and genetic pathways that are activated by diverse humoral and biomechanical stimuli. To gain a thorough understanding of the rich diversity of responses observed experimentally, it is necessary to account for an ensemble of these pathways acting simultaneously. In this article, we have assembled four quantitative molecular pathways previously proposed for shear-stress-induced NO production. In these pathways, endothelial NO synthase is activated 1), via calcium release, 2), via phosphorylation reactions, and 3), via enhanced protein expression. To these activation pathways, we have added a fourth, a pathway describing actual NO production from endothelial NO synthase and its various protein partners. These pathways were combined and simulated using CytoSolve, a computational environment for combining independent pathway calculations. The integrated model is able to describe the experimentally observed change in NO production with time after the application of fluid shear stress. This model can also be used to predict the specific effects on the system after interventional pharmacological or genetic changes. Importantly, this model reflects the up-to-date understanding of the NO system, providing a platform upon which information can be aggregated in an additive way.

Compartments: default (size 1); Cell (size 1) GO:0005623

Species
- PDK1: symbol s14; protein; in Cell; initial 0.246; UniProt O15530 PDPK1
- PP2A: symbol s15; protein; in Cell; initial 150; GO:0000159
- AKT: symbol s16; protein; in Cell; initial 167.616; UniProt P31749 AKT1
- PI3P: symbol s17; simple molecule; in Cell; initial 0.345; PubChem 53480352
- PTEN: symbol s18; protein; in Cell; initial 0.1; UniProt P60484 PTEN
- PIP2: symbol s19; simple molecule; in Cell; initial 6967.27; CHEBI:18348
- p-PI3K: symbol s20; protein; in Cell; initial 0.03; InterPro IPR000403
- s3: symbol s21; degraded; in Cell; initial 0
- PI3K: symbol s22; protein; in Cell; initial 99.97; InterPro IPR000403
- Time: symbol s23; protein; in Cell; initial 0
- PDK2: symbol s24; protein; in Cell; initial 3; UniProt Q15119 PDK2
- PDK1_cyto: symbol s25; protein; in Cell; initial 999.754; UniProt O15530 PDPK1; GO:0005622
- p-AKT:PI3P: symbol s26; complex; in Cell; initial 1.457; UniProt P31749 AKT1; PubChem 53480352
- pp-AKT:PI3P: symbol s27; complex; in Cell; initial 1.723; UniProt P31749 AKT1; PubChem 53480352
- AKT:PI3P: symbol s28; complex; in Cell; initial 29.203; UniProt P31749 AKT1; PubChem 53480352
- Shear Stress: symbol s119; unknown; in default; initial 0; GO:0005576

Reactions
1. re57: PI3K <=> p-PI3K
   catalysts: Time, Shear Stress
   rate = exp(unity - (s23 / tf)^1.8) * normal * (s23 / unimol)^0.8 * (unity - (s23 / tf)^1.8)
   with normal = 0.907 sub sec, unity = 1, unimol = 1 substance, tf = 15 substance
2. re58: PIP2 => PI3P
   catalysts: p-PI3K
   modifier: PIP2
   rate = k2 * s19 * s20 / (Km2 + s19)
   with k2 = 0.2 inv sec, Km2 = 6170 substance
3. re59: PI3P => PIP2
   catalysts: PTEN
   modifier: PI3P
   rate = k3 * s17 * s18 / (Km3 + s17)
   with k3 = 7.5 inv sec, Km3 = 80.9 substance
4. re60 (heterodimer association): PI3P + AKT <=> AKT:PI3P
   modifiers: PI3P, AKT, AKT:PI3P
   rate = k4 * s17 * s16 - kr4 * s28
   with k4 = 0.045 inv sec sub, kr4 = 0.089 inv sec
5. re61: AKT:PI3P => p-AKT:PI3P
   catalysts: PDK1
   modifier: AKT:PI3P
   rate = k8 * s28 * s14 / (Km8 + s28)
   with k8 = 20 inv sec, Km8 = 80000 substance
6. re62: p-AKT:PI3P => pp-AKT:PI3P
   catalysts: PDK2
   modifier: p-AKT:PI3P
   rate = k10 * s26 * s24 / (Km10 + s26)
   with k10 = 20 inv sec, Km10 = 80000 substance
7. re63: p-AKT:PI3P => AKT:PI3P
   catalysts: PP2A
   modifier: p-AKT:PI3P
   rate = k7 * s26 * s15 / (Km7 + s26)
   with k7 = 0.037 inv sec, Km7 = 8800 substance
8. re64: pp-AKT:PI3P => p-AKT:PI3P
   catalysts: PP2A
   modifier: pp-AKT:PI3P
   rate = k9 * s27 * s15 / (Km9 + s27)
   with k9 = 0.04 inv sec, Km9 = 48000 substance
9. re65 (dissociation): pp-AKT:PI3P => PI3P + AKT
   catalysts: PP2A
   modifier: pp-AKT:PI3P
   rate = k11 * s27 * s15 / (Km11 + s27)
   with k11 = 0.163 inv sec, Km11 = 48000 substance
10. re66: PDK1_cyto => PDK1
   catalysts: PI3P
   modifier: PDK1_cyto
   rate = k5 * s17 * s25
   with k5 = 0.0007 inv sec sub
11. re67: PDK1 => PDK1_cyto
   modifier: PDK1
   rate = k6 * s14
   with k6 = 0.98 inv sec
12. re68: s3 => Time
   rate = unitime
   with unitime = 1 sub sec